RGR: innate immunity interactions
Curated in InnateDB. Organism: Homo sapiens.

KIAA1279 interacts with RGR (physical association). pull down, T cell, embryonic kidney cell line, PMID 16189514; affinity chromatography technology, PMID 16189514